# ccpC regulon

Organism: Bacillus subtilis 168
Source: SubtiWiki

transcriptional repressor (LysR family)

Repressed targets (6):
Operon icd-mdh
  - icd (BSU_29130), isocitrate dehydrogenase
  - mdh (BSU_29120), malate dehydrogenase
- ccpC (BSU_14140), transcriptional repressor (LysR family)
Operon citB-yneN
  - citB (BSU_18000), aconitase, trigger enzyme
  - yneN (BSU_18010), unknown
Operon citZ-icd-mdh
  - citZ (BSU_29140), citrate synthase II

Regulator gene: transcriptional repressor of citB and citZ
Function: regulation of tricarboxylic acid branch of the TCA cycle
Locus: BSU_14140
